Pathway figure: N6-Methyladenosine in Cancer Immunotherapy: An Undervalued Therapeutic Target
Paper: N6-Methyladenosine in Cancer Immunotherapy: An Undervalued Therapeutic Target. Chao Quan, et al. Front Immunol. 2021;12:697026. PMC8436617, F3
Automatic matches of the figure's words to Homo sapiens gene names (unchecked): METTL3, TIRAP, CD80, CD40, STAT3, METTL14, SPRED2

Caption: The schematic of m6A in immune cell. (1) In dendritic cells (DCs), YTHDF1 suppresses the antigen-presentation by DCs through maintain the expression of lysosomal cathepsins; METTL3-mediated m6A modification promotes DCs activation through enhancing the translation efficiency of CD40, CD80 and TIRAP. (2) METTL3 in Tregs sustains the suppression roles of regulatory T cells through IL-2-STAT5 signaling pathway impairing CD8+ T cells tumor killing ability. (3) In macrophages, METTL3 sustains the YTHDF1-mediated translation of SPRED2, which inhibits NF-kB and STAT3 through the ERK pathway, restricting tumor growth and metastasis; METTL14-deficiency in macrophage impairs CD8+ T cells to eliminate tumors.
